Left side:
- deoxycholate: CHEBI:23614; formula C24H39O4, charge -1; SMILES C[C@H](CCC(=O)[O-])[C@H]1CC[C@H]2[C@@H]3CC[C@@H]4C[C@H](O)CC[C@]4(C)[C@H]3C[C@H](O)[C@]12C
- NADP(+) [NADP(3−)]: CHEBI:58349; formula C21H25N7O17P3, charge -3; SMILES NC(=O)c1ccc[n+]([C@@H]2O[C@H](COP(=O)([O-])OP(=O)([O-])OC[C@H]3O[C@@H](n4cnc5c(N)ncnc54)[C@H](OP(=O)([O-])[O-])[C@@H]3O)[C@@H](O)[C@H]2O)c1
Right side:
- 12-dehydrodeoxycholate [12-dehydrodeoxycholate(1−)]: CHEBI:233653; formula C24H37O4, charge -1; SMILES C[C@H](CCC(=O)[O-])[C@H]1CC[C@H]2[C@@H]3CC[C@@H]4C[C@H](O)CC[C@]4(C)[C@H]3CC(=O)[C@]12C
- NADPH [NADPH(4−)]: CHEBI:57783; formula C21H26N7O17P3, charge -4; SMILES NC(=O)C1=CN([C@@H]2O[C@H](COP(=O)([O-])OP(=O)([O-])OC[C@H]3O[C@@H](n4cnc5c(N)ncnc54)[C@H](OP(=O)([O-])[O-])[C@@H]3O)[C@@H](O)[C@H]2O)C=CC1
- H(+) [hydron]: CHEBI:15378; formula H, charge 1; SMILES [H+]
Reaction SMILES (left to right): [H][C@]12CC[C@]3([H])[C@]([H])(C[C@H](O)[C@@]4(C)[C@@]3([H])CC[C@]4([H])[C@H](C)CCC(=O)[O-])[C@@]1(C)CC[C@@H](O)C2.NC(=O)C1=CC=C[N+]([C@@H]2O[C@H](COP(=O)([O-])OP(=O)([O-])OC[C@H]3O[C@@H](N4C=NC5=C4N=CN=C5N)[C@H](OP(=O)([O-])[O-])[C@@H]3O)[C@@H](O)[C@H]2O)=C1>>[H][C@]12CC[C@]3([H])[C@]([H])(CC(=O)[C@@]4(C)[C@@]3([H])CC[C@]4([H])[C@H](C)CCC(=O)[O-])[C@@]1(C)CC[C@@H](O)C2.NC(=O)C1=CN([C@@H]2O[C@H](COP(=O)([O-])OP(=O)([O-])OC[C@H]3O[C@@H](N4C=NC5=C4N=CN=C5N)[C@H](OP(=O)([O-])[O-])[C@@H]3O)[C@@H](O)[C@H]2O)C=CC1.[H+]
Status: approved, chemically balanced.

Enzymes curated in Swiss-Prot (1 proteins, 1 organisms):
- Clostridium sp. (strain ATCC 29733 / VPI C48-50): HMPREF0262_01073, 12alpha-hydroxysteroid dehydrogenase (P21215; physiological direction left-to-right; experimental; PMID:2007406)

Literature: PMID:2007406

These participants make up RHEA:84223: deoxycholate + NADP(+) = 12-dehydrodeoxycholate + NADPH + H(+)
Gene Ontology function: GO:0004090 carbonyl reductase (NADPH) activity
Cross-references: MetaCyc RXN-21346
Specific form of: a secondary alcohol + NADP(+) = a ketone + NADPH + H(+) (RHEA:19257)
